Reaction: 4-Hydroxy-3-methylbenzaldehyde (MNXM162905) + NADP(+) (MNXM5) + H2O (WATER) = H(+) (MNXM1) + 4-hydroxy-3-methylbenzoic acid (MNXM37493) + NADPH (MNXM738702)
Mass and charge balanced.

The same reaction in each source database:
- KEGG: 4-Hydroxy-3-methylbenzaldehyde + NADP+ + H2O <=> 4-Hydroxy-3-methylbenzoate + NADPH + H+
- MetaCyc: 4-hydroxy-3-methylbenzaldehyde + NADP+ + H2O => 4-hydroxy-3-methylbenzoate + NADPH + 2 H+
- ModelSEED: H2O + NADP + 4-hydroxy-3-methylbenzaldehyde = NADPH + 2 H+ + 4-hydroxy-3-methylbenzoate

Names: 4-hydroxy-3-methylbenzaldehyde:NADP+ oxidoreductase; 4-hydroxybenzaldehyde dehydrogenase (NADP(+))
EC numbers: 1.2.1.96 (4-hydroxybenzaldehyde dehydrogenase (NADP(+)))
Source identifiers: KEGG R11195, MetaCyc RXN-16970, ModelSEED rxn43127
MetaNetX MNXR114493
